Phosphatidylethanolamine biosynthesis in Helicobacter pylori (strain J99 / ATCC 700824) (Campylobacter pylori J99)

Class: Phospholipid metabolism

Sub-pathway: phosphatidylethanolamine from CDP-diacylglycerol
Step 2 of 2: Phosphatidylserine decarboxylase proenzyme, gene psd (jhp_1275), UniProt Q9ZJN0, EC 4.1.1.65
  a 1,2-diacyl-sn-glycero-3-phospho-L-serine + H(+) = a 1,2-diacyl-sn-glycero-3-phosphoethanolamine + CO2 [RHEA:20828]
  Cofactors: pyruvate
  Location: Cell membrane; Peripheral membrane protein
  Evidence for the pathway: by sequence model
